Reaction: a basic amino acid = H2O
Not balanced or not checked.

The same reaction in each source database:
- ModelSEED: H2O = Basic-Amino-Acids

Names: carboxypeptidase U; 3.4.17.20-RXN.c; CPDW-II; KEX1 carboxypeptidase; KEX1 proteinase; KEX1DELTAp; Phaseolus proteinase; Saccharomyces cerevisiae KEX1 gene product; arginine carboxypeptidase; carboxypeptidase D; carboxypeptidase Kex1; carboxypeptidase R; cereal serine carboxypeptidase II; gene KEX1 serine carboxypeptidase; plasma carboxypeptidase B (misleading, since the term carboxypeptidase B is used for other enzymes); serine carboxypeptidase (misleading); thrombin-activatable fibrinolysis inhibitor; 3.4.16.6-RXN.e
EC numbers: 3.4.16.6 (carboxypeptidase D); 3.4.17.20 (carboxypeptidase U)
Source identifiers: ModelSEED rxn18062, ModelSEED rxn18063
MetaNetX MNXR174423
